# Sudocetaxel (USAN/INN)
KEGG drug D12579

[Properties]
* Formula: C47H57NO17
* Exact mass: 907.3626
* Mol weight: 907.95

[Efficacy]
* Antineoplastic

[Cross-references]
* CAS: 960155-98-0
* PubChem: 497620992
